DMTN: pathway-derived functional interactions
Reactome functional interaction network. Organism: Homo sapiens.

- DMTN is functionally linked, without direction, to [same complex, shared input] ADD1, ADD2, ADD3.